MNXR133045: aldehyde dehydrogenase (NAD(+))

Reaction: NADH (MNXM10) + 6-Methoxy-2-quinolinone-4-carboxylate (MNXM166640) = 6-Methoxy-2-quinolinone-4-carboxaldehyde (MNXM166639) + NAD(+) (MNXM8) + H2O (WATER)
Not balanced or not checked.
EC numbers: 1.2.1.3 (aldehyde dehydrogenase (NAD(+)))

The same reaction in each source database:
- SABIO-RK 6907: NAD+ + H2O + 6-Methoxy-2-quinolinone-4-carboxaldehyde = NADH + H+ + 6-Methoxy-2-quinolinone-4-carboxylate
